Caption: The probable mechanism of aberrant CI in papaya fruit at 1 °C and 6 °C. The red words and arrows in the figure represented enzymes that were up- and down-regulated when stored at 1 °C. The 6 °C-stored fruit showed the opposite result. Expression profiles of genes associated with the EMP-TCA pathway in papaya fruit during cold storage. The rows in each heat map represent the indicated genes, and the five columns indicate the 1 °C and 6 °C storage times (left to right): 0 d, 12 d, 24 d, 36 d, 48 d. The colors represent the differences in gene expression value between different samples in the heat map. Each value represents the mean for three replicates.
Paper: Regulation of Embden–Meyerhof–Parnas (EMP) Pathway and Tricarboxylic Acid (TCA) Cycle Concerning Aberrant Chilling Injury Behavior in Postharvest Papaya (Carica papaya L.). Lijin Huang, et al. Int J Mol Sci. 2023 Sep;24(18):13898. PMC10530671, F9
Pathway figure: Embden–Meyerhof–Parnas (EMP) Pathway and Tricarboxylic Acid (TCA) Cycle Concerning Aberrant Chilling Injury Behavior in Postharvest Papaya (Carica papaya L.)
